Reaction: O2 + 2-Oxoglutarate + Pentahydroxyflavanone <-> CO2 + Succinate + (+)-Dihydromyricetin (SABIO-RK)